PIK3C2G (phosphoinositide-3-kinase, class 2, gamma polypeptide)
Signalling relations curated in SPIKE. Organism: Homo sapiens.

- Member of: Class II PI3Ks (family)